Phosphocholine (cpd00457) in ModelSEED biochemistry

formula C5H13NO4P, charge -1, mass 183.0; SMILES C[N+](C)(C)CCOP(=O)([O-])[O-]; InChIKey YHHSONZFOIEMCP-UHFFFAOYSA-M

Synonyms: 2-(trimethylammonio)ethyl phosphate; 2-(trimethylazaniumyl)ethyl phosphate; O-phosphocholine; Choline phosphate; O-Phosphocholine; Phosphorylcholine; choline-phosphate; phosphoryl-choline

KEGG C00588; MetaCyc PHOSPHORYL-CHOLINE; ChEBI 295975; BiGG cholp

Formed in:
- ATP + Choline <=> ADP + H+ + Phosphocholine (rxn00751, EC 2.7.1.32)
- H2O + Sphingomyelin <=> H+ + Ceramide + Phosphocholine (rxn01844, EC 3.1.4.12)
- H2O + Glycerophosphocholine => H+ + Glycerol + Phosphocholine (rxn01886, EC 3.1.4.38)
- H+ [outside] + Phosphocholine [outside] <=> H+ [inside] + Phosphocholine [inside] (rxn05718)
- H2O + Lecithin <=> H+ + Phosphocholine + 1,2-Diacyl-sn-glycerol (rxn05964, EC 3.1.4.3)
- H2O + CDPcholine => CMP + 2 H+ + Phosphocholine (rxn16380, EC 3.6.1.53)
- H2O + Sphingomyelins <=> H+ + Phosphocholine + Ceramides (rxn27211, EC 3.1.4.12)
- H2O + Lecithin <=> Phosphocholine + 12dgr_BS (rxn30147)
- H2O + Lecithin <=> ADP + Phosphocholine + 1,2-Diacyl-sn-glycerol (rxn31655, EC 3.1.4.3)
- Phosphocholine [inside] <=> Phosphocholine [outside] (rxn32846)
- H2O + Lecithin <=> H+ + Phosphocholine + 1,2-Diacyl-sn-glycerol (rxn33778, EC 3.1.4.3)
- H2O + 1,2-dihexadecanoyl-sn-glycero-3-phosphocholine => H+ + Phosphocholine + 1,2-dipalmitoylglycerol (rxn37010, EC 3.1.4.3)
- H2O + 1-Alkenylglycerophosphocholine <=> H+ + Phosphocholine + 1-Alkenyl-glycerol (rxn43999)
- H2O + PLASMENYLCHOLINE <=> H+ + Phosphocholine + 1-ALKENYL-2-ACYLGLYCEROL (rxn48442)
- H2O + a 1,2-diacyl-sn-glycero-3-phosphocholine <=> H+ + Phosphocholine + a 1,2-diacyl-sn-glycerol (rxn48630)
- H2O + Sphingomyelin <=> H+ + Phosphocholine + an N-acylsphing-4-enine (rxn49269)
- 3 S-Adenosyl-L-methionine + Phosphoethanolamine <=> 3 S-Adenosyl-homocysteine + 3 H+ + Phosphocholine (rxn50061)
- H2O + N-acyl-15-methylhexadecasphing-4-enine-1-phosphocholine <=> H+ + Phosphocholine + N-acyl-15-methylhexadecasphing-4-enine (rxn50308)
- H2O + 1-Alkyl-sn-glycero-3-phosphocholine <=> H+ + Phosphocholine + 1-Alkyl-sn-glycerol (rxn50465)
- H2O + 1-O-hexadecyl-sn-glycero-3-phosphocholine => H+ + Phosphocholine + 1-O-hexadecyl-sn-glycerol (rxn50466)
- H2O + 1-O-octadecyl-sn-glycero-3-phosphocholine => H+ + Phosphocholine + 1-O-octadecyl-sn-glycerol (rxn51088)
- H2O + 1-14:0-2-lysophosphatidylcholine => H+ + Phosphocholine + 1-monomyristin (rxn51293)
- H2O + 1-(5Z,8Z,11Z,14Z-eicosatetraenoyl)-sn-glycero-3-phosphocholine => H+ + Phosphocholine + 1-(5Z,8Z,11Z,14Z-eicosatetraenoyl)-sn-glycerol (rxn51294)
- H2O + 1-Oleoylglycerophosphocholine => H+ + Phosphocholine + 1-Oleylglycerol (rxn51315)
- H2O + Sphingosyl-phosphocholine => H+ + Sphingoid + Phosphocholine (rxn51316)
- H2O + 1-Linoleoylglycerophosphocholine => H+ + Phosphocholine + 1-(9Z,12Z-octadecadienoyl)-sn-glycerol (rxn51321)
- H2O + 1-Palmitoylglycerophosphocholine => H+ + Phosphocholine + 1-hexadecanoyl-sn-glycerol (rxn51322)
- H2O + 1-dodecanoyl-sn-glycero-3-phosphocholine => H+ + Phosphocholine + 1-Dodecanoyl-sn-glycerol (rxn51324)
- H2O + a 1-acyl-sn-glycero-3-phosphocholine <=> H+ + Phosphocholine + 1-Acyl-sn-glycerols (rxn51970)
- H2O + a sphingosylphosphocholine <=> H+ + Phosphocholine + Sphingoids (rxn52056)
- H2O + an N-(acyl)-sphingosylphosphocholine <=> H+ + Phosphocholine + an N-acyl-sphingoid base (rxn52057)
- H2O + N-(15Z-tetracosenoyl)sphing-4-enine-1-phosphocholine => H+ + Phosphocholine + N-(15Z-tetracosenoyl)-sphing-4-enine (rxn52060)
- H2O + N-(tetracosanoyl)-sphing-4-enine-1-phosphocholine => H+ + Phosphocholine + N-tetracosanoyl-sphing-4-enine (rxn52061)
- H2O + C16 sphingomyelin => H+ + Phosphocholine + sphing-4-enine-16-ceramide (rxn52129)
- H2O + a monoacyl-sn-glycero-3-phosphocholine <=> H+ + Phosphocholine + Diacylglycerides (rxn53061)
- H2O + N-(octadecanoyl)-sphing-4-enine-1-phosphocholine => H+ + Phosphocholine + N-octadecanoylsphing-4-enine (rxn53675)
- H2O + [Rab1 protein]-O-phosphocholine-L-serine <=> H+ + Phosphocholine + [Rab1 protein]-L-serine (rxn54023)
- H2O + glycero-2-phosphocholine => H+ + Glycerol + Phosphocholine (rxn55105)
- H2O + 2-Acetyl-1-alkyl-sn-glycero-3-phosphocholine <=> H+ + Phosphocholine + 1-Alkyl-2-acetyl-sn-glycerol (rxn55454)
- H2O + 1-O-octadecyl-2-acetyl-sn-glycero-3-phosphocholine => H+ + Phosphocholine + 1-O-octadecyl-2-acetyl-sn-glycerol (rxn55455)
- H2O + 1-acyl-2-(5Z,8Z,11Z,14Z-eicosatetraenoyl)-sn-glycero-3-phosphocholine <=> H+ + Phosphocholine + an 1-acyl-2-arachidonoyl-sn-glycerol (rxn57438)
Consumed in:
- CTP + H+ + Phosphocholine <=> PPi + CDPcholine (rxn01380, EC 2.7.7.15)
- S-Adenosyl-homocysteine + H+ + Phosphocholine => S-Adenosyl-L-methionine + Phosphodimethylethanolamine (rxn04682, EC 2.1.1.103)
- H2O + Phosphocholine <=> Phosphate + Choline (rxn04684, EC 3.1.3.75)